Pathway: L-threonine biosynthesis
Organism: Escherichia coli O157:H7 (strain EC4115 / EHEC)

Class: Amino-acid biosynthesis

Sub-pathway: L-threonine from L-aspartate
Step 4 of 5: Homoserine kinase, gene thrB (ECH74115_0004), UniProt B5YY97, EC 2.7.1.39
  L-homoserine + ATP = O-phospho-L-homoserine + ADP + H(+) [RHEA:13985]
  Location: Cytoplasm
  Evidence for the pathway: by sequence model
